MNXR130221: hydroperoxide dehydratase

Reaction: (10E,12Z,15Z)-(9S)-Hydroperoxyoctadeca-(10,12,15)-trienoate (MNXM165261) = an epoxide + H2O (WATER)
Not balanced or not checked.
Compounds:
- (10E,12Z,15Z)-(9S)-Hydroperoxyoctadeca-(10,12,15)-trienoate (MNXM165261; sabiorkM:26155)
- an epoxide (named as in the source reaction)
- H2O (WATER; mnx:WATER), H2O, charge 0, SMILES [H]O[H]
EC numbers: 4.2.1.92 (hydroperoxide dehydratase)

The same reaction in each source database:
- SABIO-RK 11021: (10E,12Z,15Z)-(9S)-Hydroperoxyoctadeca-(10,12,15)-trienoate = H2O + Epoxide
